EC 1.15.1.1: superoxide dismutase (BRENDA) (part 19 of 36)
Reaction: 2 superoxide + 2 H+ = O2 + H2O2

Source tissue (continued):
- liver; Homo sapiens, Rattus norvegicus, Cyprinus carpio, Bos taurus, Oplegnathus fasciatus, Xiphias gladius [Bannister 1984, Geller 1984, Vig 1989, Ishikawa 1987, Matsuda 1990, Deitrich 2007, Rezg 2008, Prabhu 2007, Inarrea 2011, Umasuthan 2014, Zeinali 2015]
- liver (Cu,Zn-SOD); Rattus norvegicus, Bos taurus, Gallus gallus [Hoshino 1985, Weser 1972, Ozturk-Urek 2001]
- liver (Mn-SOD); Homo sapiens, Rattus norvegicus, Canis lupus familiaris [Marklund 1984, Salin 1978, Ikeda 1995]
- liver (superoxide dismutase activity falls for the first 11 days after infection with smooth type Salmonella typhimurium, coinciding with the period of bacterial growth in the liver. Mild infection with Pseudomonas aeruginosa stimulates superoxide dismutase); Mus musculus [Takahashi 1988]
- lung; Homo sapiens, Rattus norvegicus [Marklund 1984, Hodyc 2007]
- lung (high expression level of EC-SOD); Mus musculus, Homo sapiens [Gao 2008]
- macrophage; Mus musculus [Verreth 2007]
- macrophage (peritoneal macrophages exposed to He-Ne laser radiation. Changes in the activity of superoxide dismutase as well as the formation of nitric oxide and peroxynitrite depend to a large extent on the laser radiation dose. Activation of enzyme at low radiation doses is accompanied by nitric oxide level increase without changes in peroxynitrite. Enhanced laser radiation doses inhibit the enzyme); Rattus norvegicus [Klebanov 2005]
- mantle; Pinctada fucata [Anju 2013]
- MCF-7 cell; Homo sapiens [McAtee 2010]
- MDA-MB-231 cell; Homo sapiens [McAtee 2010]
- midgut (larval tissue); Hyphantria cunea [Yamamoto 2007]
- milk; Bos taurus [Munkres 1990]
- muscle; Macrobrachium nipponense, Bythograea thermydron, Cyanagraea praedator, Segonzacia mesatlantica, Penaeus japonicus, Cherax quadricarinatus [Yao 2004, Marchand 2009, Lin 2009b, Gu 2014]
- muscle (adductor muscle); Mizuhopecten yessoensis [Ikebuchi 2006]
- muscle (aortic smooth muscle); Homo sapiens [Chen 2006]
- muscle (cytoplasmic manganese SOD); Penaeus vannamei [Zeinali 2015]
- mycelium; Neurospora crassa, Metarhizium anisopliae, Scedosporium apiospermum, Thermoascus aurantiacus, Phytophthora cinnamomi, Pleurotus ostreatus [Misra 1972, Tolfo Bittencourt 2004, Lima 2007, Song 2009, Guzman-Deara 2013, Wang 2016a]
- mycelium (isoform MnSOD2); Phytophthora nicotianae [Blackman 2005]
- mycelium (semi-quantitative expression analysis, the expression is down regulates in the mycelium phase); Talaromyces marneffei [Thirach 2007]
- mycelium (submerged cultivation); Aspergillus glaucus [Abrashev 2016]
- N38 cell (TCAP-1-responsive hypothalamic cell line); Mus musculus [Trubiani 2007]
- nectar (nectarin I); Nicotiana sp. [Carter 2000]
- needle (sampled at altitudes of 1420, 1590 and 1920 m a.s.l. almost all superoxide dismutase activity represents Cu/Zn superoxide dismutase, about 4-6% represents Mn superoxide dismutase. In samples from 1590 and 1920 m a.s.l., enzyme activity is lower); Pinus mugo [Miszalski 2005]
- nerve (very low expression level); Cherax quadricarinatus [Gu 2014]
- nervous system (cytoplasmic manganese SOD); Penaeus vannamei [Zeinali 2015]
- node; Miscanthus x giganteus [Zeng 2015]
- pituitary gland; Rattus norvegicus [Secondo 2008]
- plasma; Oryctolagus cuniculus, Crassostrea gigas [Petersen 2004, Zeinali 2015]
- plasma (of arousing hamster); Mesocricetus auratus [Akita 2007]
- pleopod (cytoplasmic manganese SOD); Penaeus vannamei [Zeinali 2015]
- promastigote; Leishmania amazonensis, Leishmania peruviana [Longoni 2014]
- rhizome; Miscanthus x giganteus [Zeng 2015]
- root; Panax ginseng, Stemona tuberosa, Amaranthus hypochondriacus, Sonneratia alba, Miscanthus x giganteus [Li 2010a, Niyomploy 2013, Montero-Moran 2015, Zeinali 2015, Zeng 2015, Niyomploy 2014]
- root (low expression level); Sonneratia alba [Wang 2013]
- root nodule; Vigna unguiculata [Moran 2003]
- seed; Radix lethospermi [Haddad 2005]
- seed (Cu,Zn-SOD); Ginkgo biloba [Duke 1985]
- seed (Fe-SOD); Cinnamomum camphora [Chen 2002]
- seedling; Arachis hypogaea, Triticum aestivum, Cenchrus americanus, Sonneratia alba, Amaranthus hypochondriacus [Sulochana 1990, Lai 2008, Mahanty 2012, Wang 2013, Montero-Moran 2015]
- seedling (etiolated, Mn-SOD and Cu,Zn-SOD); Ginkgo biloba [Duke 1985]
- shoot; Lens culinaris [Federico 1985]
- shoot (the higher SOD activity in the middle part of the shoots can scavenge the fast-producing Rreactive oxygen species because it is the most abundant cell-division region); Bambusa oldhamii [Wu 2011]
- shoot (the higher SOD activity in the middle part of the shoots can scavenge the fast-producing reactive oxygen species because it is the most abundant cell-division region); Bambusa oldhamii [Wu 2011]
- skeletal muscle (muscle-derived extracellular superoxide dismutase); Mus musculus [Call 2017]
- skin (low expression level); Oplegnathus fasciatus [Umasuthan 2014]
- sperm (changes in SOD activity in boar sperm during preservation at 16°C, overview); Sus scrofa [Orzolek 2013]
- spermatozoon; Sus scrofa [Orzolek 2013]
- spinal cord; Mus musculus, Homo sapiens [Lukas 2014, Zhang 2015]
- spleen (low expression level); Oplegnathus fasciatus [Umasuthan 2014]
- sprout; Brassica oleracea [Walker 1991]
- stem; Sonneratia alba [Wang 2013, Zeinali 2015, Yang 2015]
- T-47D cell; Homo sapiens [McAtee 2010]
- tachyzoite (developmental stage of organism); Neospora caninum [Cho 2004]
- testicular cancer cell; Canis lupus familiaris [Kawakami 2007]
- testis (dogs with unilateral testicular tumor or unilateral cryptorchid testis, and with or without Sertoli cell tumor, seminoma and/or Leydig cell tumor); Canis lupus familiaris [Kawakami 2007]
- the enzyme contains no N-terminal signal peptide. Tissue-specific semiquantitative PCR enzyme expression analysis, Pinctada fucata superoxide dismutase mRNA is abundantly expressed in hemocytes and gill and scarcely expressed in other tissues tested Pinctada fucata; Pinctada fucata [Anju 2013]
- trichome; Nodularia sp. (in: Bacteria) [Zeinali 2015]
- urine (in rats with hepatic necrosis after treatment with tetrachlorcarbon); Rattus norvegicus [Smyth 2007]
- vascular tissue (the splice variant hipI-SODC1b is differentially expressed, being clearly expressed in cambial and xylem, but not phloem, regions); Populus trichocarpa [Wang 2016a]
- vein (saphenous veins); Homo sapiens [Guzik 2005]
- venom; Chersonesometrus fulvipes, Leptopilina boulardi [Ramanaiah 1992, Colinet 2011]
- venom apparatus; Leptopilina heterotoma [Colinet 2011]
- venom apparatus (enzyme overexpression); Leptopilina boulardi [Colinet 2011]
- zoospore; Phytophthora nicotianae [Blackman 2005]
- ZR-75-1 cell; Homo sapiens [McAtee 2010]
- ZR-75-30 cell; Homo sapiens [McAtee 2010]

Post-translational modification:
- disulfide bridges are homogenous and identical to human active extracellular enzyme. Rabbit enzyme exists only in enzymatically active form; Oryctolagus cuniculus [Petersen 2004]
- posttranscriptional regulation of SODs, overview; Zea mays, Nicotiana tabacum, Glycine max, Arabidopsis thaliana, Pleurotus ostreatus, Nicotiana benthamiana, Rattus norvegicus, Pseudomonas putida, Rhodobacter capsulatus, Nostoc sp. PCC 7120 = FACHB-418, Nicotiana plumbaginifolia, Raphanus sativus var. raphanistroides, Gypsophila oblanceolata [Wang 2016a]
- resistant to proteolysis by trypsin and chymotrypsin; Epinephelus malabaricus [Ken 2003a]
- sequence contains an amino terminal extension of 35 residues; Trypanosoma brucei [Dufernez 2006]
- sequence contains an amino terminal extension of 97 residues; Trypanosoma brucei [Dufernez 2006]
- the SaCSD1 protein is very susceptive to pepsin digestion; Sonneratia alba [Yang 2015]
- the enzyme sequence shows the presence of putative sites of disulphide bonds; Withania somnifera [Madanala 2011]
- glycoprotein; Homo sapiens, Pisum sativum [Beyer 1991, He 2002, Gucciardo 2007]
- glycoprotein (Cu,Zn-SOD in mammalian extracellular fluids); Escherichia coli, Photobacterium leiognathi, Halobacterium salinarum, Thermoplasma acidophilum, Mycolicibacterium phlei, Caulobacter vibrioides, Methanobacterium bryantii, Bacteroides thetaiotaomicron, Ginkgo biloba, Gordonia bronchialis [Beyer 1991]
- glycoprotein (Cu/Zn-SOD from mitochondrial intermembrane space and cytosol is glycosylated); Humicola lutea [Krumova 2008]
- glycoprotein (SOD-II, SOD-III, SOD-IV: little or no detectable carbohydrate); Zea mays [Baum 1981]
- glycoprotein (a potential N-glycosylation site (87NVTA90) is identified indicating that Of-cCu/ZnSOD is a glycoprotein); Oplegnathus fasciatus [Umasuthan 2014]
- glycoprotein (biantennary nonasaccharide with composition (GlnNAc)4:Man3:Xyl:Fuc); Nicotiana sp. [Carter 2000]
- glycoprotein (glycosylation analysis, overview); Aspergillus glaucus [Abrashev 2016]
- glycoprotein (nectarin I: Mn-SOD); Nicotiana sp. [Carter 2000]
- glycoprotein (no carbohydrate-containing enzyme); Saccharomyces cerevisiae, Leptolyngbya boryana [Goscin 1972, Misra 1975]
- glycoprotein (recombinant hEC-SOD expressed in Sf9 insect cells is glycosylated at Asn107. The glycosylated form of hEC-SOD is soluble, whereas the unglycosylated form is not, but it can be solubilized by increasing the pH and ionic strength of the solution); Homo sapiens [Shrestha 2016]
- glycoprotein (sequence contains four potential N-glycosylation sites. Three of them, N43, N115, N172, are modified); Mesocricetus auratus [Akita 2007]
- glycoprotein (the enzyme contains carbohydrate at 1200 kDa, it is associated with carbohydrate components comprising at least 4 monosugars, D-xylose, D-mannose, D-galactose and N-acetyl-D-glucosamine); Kluyveromyces marxianus [Nedeva 2009]
- no glycoprotein (glycosylation analysis, overview); Aspergillus glaucus [Abrashev 2016]
- no glycoprotein (the enzyme sequence lacks any putative glycosylation sites); Withania somnifera [Madanala 2011]
- phosphoprotein (the enzyme sequence shows the presence of putative sites of phosphorylation); Withania somnifera [Madanala 2011]
- proteolytic modification (precursor protein with seven additional N-terminal amino acids); Vigna unguiculata [Moran 2003]
- proteolytic modification (sequence codes for a protein of 245 amino acids with potential precursor cleavage site between Y20-L21); Mesocricetus auratus [Akita 2007]

References:
[Beyer 1991] Beyer, W.; Imlay, J.; Fridovich, I. SODs: varieties and distributions. X-ray crystallography of Mn-SODs and Fe-SODs (1991), Prog. Nucleic Acid Res. Mol. Biol., 40, 221-253.
[Bannister 1984] Bannister, J.V.; Bannister, W.H. Isolation and characterization of superoxide dismutase (1984), Methods Enzymol., 105, 88-93.
[Geller 1984] Geller, B.L.; Winge, D.R. Subcellular distribution of superoxide dismutases in rat liver (1984), Methods Enzymol., 105, 105-121.
[Sulochana 1990] Sulochana, K.N.; Venkaiah, B. Purification of isozymes of superoxide dismutase from groundnut (Arachis hypogea) seedlings (1990), Biochem. Int., 22, 133-140.
[Walker 1991] Walker, J.L.; McLellan, K.M.; Robinson, D.S. Isolation and purification of superoxide dismutase purified from brussels sprouts (Brassica oleracea L. var. bullata sub var. gemmifera) (1991), Food Chem., 41, 1-9.
[Vig 1989] Vig, E.; Gabrielak, T.; Leyko, W.; Nemcsok, J.; Matkovics, B. Purification and characterization of Cu,Zn-superoxide dismutase from common carp liver (1989), Comp. Biochem. Physiol. B, 94, 395-397.
[Munkres 1990] Munkres, K.D. Purification of exocellular superoxide dismutases (1990), Methods Enzymol., 186, 249-260.
[Ishikawa 1987] Ishikawa, T.; Hunaiti, A.R.; Piechot, G.; Wolf, B. Isolation and characterization of basic superoxide dismutase consisting of Mr-25,000 subunits in rat liver (1987), Eur. J. Biochem., 170, 317-323.
[Matsuda 1990] Matsuda, Y.; Hagashiyama, S.; Kijima, Y.; Suzuki, K.; Kawano, K.; Akiyama, M.; Kawata, S.; Tarui, S.; Deutsch, H.F.; Taniguchi, N. Human liver manganese superoxide dismutase. Purification and crystallization, subunit association and sulfhydryl reactivity (1990), Eur. J. Biochem., 194, 713-720.
[Marklund 1984] Marklund, S.L. Properties of extracellular superoxide dismutase from human lung (1984), Biochem. J., 220, 269-272.
[Hoshino 1985] Hoshino, T.; Ohta, Y.; Ishiguro, I. The effect of sulfhydryl compounds on the catalytic activity of Cu, Zn-superoxide dismutase purified from rat liver (1985), Experientia, 41, 1416-1419.
[Salin 1978] Salin, M.L.; Day, E.D.; Crapo, J.D. Isolation and characterization of a manganese-containing superoxide dismutase from rat liver (1978), Arch. Biochem. Biophys., 187, 223-228.
[Goscin 1972] Goscin, S.A.; Fridovich, I. The purification and properties of superoxide dismutase from Saccharomyces cerevisiae (1972), Biochim. Biophys. Acta, 289, 276-283.
[Federico 1985] Federico, R.; Medda, R.; Floris, G. Superoxide dismutase from Lens esculenta (1985), Plant Physiol., 78, 357-358.
[Baum 1981] Baum, J.A.; Scandalios, J.G. Isolation and characterization of the cytosolic and mitochondrial superoxide dismutases of maize (1981), Arch. Biochem. Biophys., 206, 249-264.
[Misra 1972] Misra, H.P.; Fridovich, I. The purification and properties of superoxide dismutase from Neurospora crassa (1972), J. Biol. Chem., 247, 3410-3414.
[Weser 1972] Weser, U.; Prinz, R.; Schallies, A.; Fretzdorff, A.; Krauss, P.; Voelter, W.; Voetsch, W. Microbial and hepatic cuprein (superoxide dismutase). Isolation and characterisation of cuprein (superoxide dismutase) from Saccharomyces cerevisiae and bovine liver (1972), Hoppe-Seyler's Z. Physiol. Chem., 353, 1821-1831.
[Duke 1985] Duke, M.V.; Salin, M.L. Purification and characterization of an iron-containing superoxide dismutase from a eucaryote, Ginkgo biloba (1985), Arch. Biochem. Biophys., 243, 305-314.
[Misra 1975] Misra, H.P.; Keele, B.B. The purification and properties of superoxide dismutase from a blue-green alga (1975), Biochim. Biophys. Acta, 379, 418-425.
[Ramanaiah 1992] Ramanaiah, M.; Venkaiah, B. Characterization of superoxide dismutase from south indian scorpion venom (1992), Biochem. Int., 26, 113-123.
[Ozturk-Urek 2001] Ozturk-Urek, R.; Tarhan, L. Purification and characterization of superoxide dismutase from chicken liver (2001), Comp. Biochem. Physiol. B, 128, 205-212.
[He 2002] He, H.J.; Yuan, Q.S.; Yang, G.Z.; Wu, X.F. High-level expression of human extracellular superoxide dismutase in Escherichia coli and insect cells (2002), Protein Expr. Purif., 24, 13-17.
[Ikeda 1995] Ikeda, K.; Matsumi, S.; Magara, T.; Nakagawa, S. Purification and characterization of canine manganese superoxide dismutase and its immunohistochemical localization in canine heart compared with that of copper-zinc superoxide dismutase (1995), Int. J. Biochem. Cell Biol., 27, 1257-1265.
[Chen 2002] Chen, H.Y.; Hu, R.G.; Wang, B.Z.; Chen, W.F.; Liu, W.Y.; Schroder, W.; Frank, P.; Ulbrich, N. Structural studies of an eukaryotic cambialistic superoxide dismutase purified from the mature seeds of camphor tree (2002), Arch. Biochem. Biophys., 404, 218-226.
[Carter 2000] Carter, C.; Thornburg, R.W. Tobacco nectarin I. Purification and characterization as a germin-like, manganese superoxide dismutase implicated in the defense of floral reproductive tissues (2000), J. Biol. Chem., 275, 36726-36733.
[Yao 2004] Yao, C.L.; Wang, A.L.; Wang, W.N.; Sun, R.Y. Purification and partial characterization of Mn superoxide dismutase from muscle tissue of the shrimp Macrobrachium nipponense (2004), Aquaculture, 241, 621-631.
[Petersen 2004] Petersen, S.V.; Due, A.V.; Valnickova, Z.; Oury, T.D.; Crapo, J.D.; Enghild, J.J. The structure of rabbit extracellular superoxide dismutase differs from the human protein (2004), Biochemistry, 43, 14275-14281.
[Ken 2003a] Ken, C.F.; Cheng, Y.F.; Chang, C.F.; Lin, C.T. Copper/zinc-superoxide dismutase from Epinephelus malabaricus cDNA and enzyme property (2003), J. Agric. Food Chem., 51, 5688-5694.
[Haddad 2005] Haddad, N.I.; Yuan, Q. Purification and some properties of Cu,Zn superoxide dismutase from Radix lethospermi seed, kind of Chinese traditional medicine (2005), J. Chromatogr. B, 818, 123-131.
[Cho 2004] Cho, M.H.; Na, B.K.; Song, K.J.; Cho, J.H.; Kang, S.W.; Lee, K.H.; Song, C.Y.; Kim, T.S. Cloning, expression, and characterization of iron-containing superoxide dismutase from Neospora caninum (2004), J. Parasitol., 90, 278-285.
[Moran 2003] Moran, J.F.; James, E.K.; Rubio, M.C.; Sarath, G.; Klucas, R.V.; Becana, M. Functional characterization and expression of a cytosolic iron-superoxide dismutase from cowpea root nodules (2003), Plant Physiol., 133, 773-782.
[Tolfo Bittencourt 2004] Tolfo Bittencourt, S.E.; Amaral de Castro, L.; Estrazulas Farias, S.; Nair Bao, S.; Schrank, A.; Henning Vainstein, M. Purification and ultrastructural localization of a copper-zinc superoxide dismutase (CuZnSOD) from the entomopathogenic and acaricide fungus Metarhizium anisopliae (2004), Res. Microbiol., 155, 681-687.
[Takahashi 1988] Takahashi, M.; Ushijima, T.; Ozaki, Y. Changes in hepatic superoxide dismutase and xanthine oxidase activity in mice infected with Salmonella typhimurium and Pseudomonas aeruginosa (1988), J. Med. Microbiol., 26, 281-284.
[Klebanov 2005] Klebanov, G.I.; Poltanov, E.A.; Chichuk, T.V.; Osipov, A.N.; Vladimirov, Y.A. Changes in superoxide dismutase activity and peroxynitrite content in rat peritoneal macrophages exposed to He-Ne laser radiation (2005), Biochemistry (Moscow), 70, 1335-1340.
[Akita 2007] Akita, K.; Hanaya, T.; Arai, S.; Ohta, T.; Okamoto, I.; Fukuda, S. Purification, identification, characterization, and cDNA cloning of a high molecular weight extracellular superoxide dismutase of hamster that transiently increases in plasma during arousal from hibernation (2007), Comp. Biochem. Physiol. A, 46, 223-232.
[Dufernez 2006] Dufernez, F.; Yernaux, C.; Gerbod, D.; Noel, C.; Chauvenet, M.; Wintjens, R.; Edgcomb, V.P.; Capron, M.; Opperdoes, F.R.; Viscogliosi, E. The presence of four iron-containing superoxide dismutase isozymes in trypanosomatidae: characterization, subcellular localization, and phylogenetic origin in Trypanosoma brucei (2006), Free Radic. Biol. Med., 40, 210-225.
[Ikebuchi 2006] Ikebuchi, M.; Takeuchi, K.; Yamane, T.; Ogikubo, O.; Maeda, T.; Kimura, H.; Ohkubo, I. Primary structure and properties of Mn-superoxide dismutase from scallop adductor muscle (2006), Int. J. Biochem. Cell Biol., 38, 521-532.
[Chen 2006] Chen, H.L.; Yen, C.C.; Tsai, T.C.; Yu, C.H.; Liou, Y.J.; Lai, Y.W.; Wang, M.L.; Chen, C.M. Production and characterization of human extracellular superoxide dismutase in the methylotrophic yeast Pichia pastoris (2006), J. Agric. Food Chem., 54, 8041-8047.
[Gucciardo 2007] Gucciardo, S.; Wisniewski, J.P.; Brewin, N.J.; Bornemann, S. A germin-like protein with superoxide dismutase activity in pea nodules with high protein sequence identity to a putative rhicadhesin receptor (2007), J. Exp. Bot., 58, 1161-1171.
[Guzik 2005] Guzik, T.J.; Olszanecki, R.; Sadowski, J.; Kapelak, B.; Rudzi?ski, P.; Jopek, A.; Kawczynska, A.; Ryszawa, N.; Loster, J.; Jawien, J.; Czesnikiewicz-Guzik, M.; Channon, K.M.; Korbut, R. Superoxide dismutase activity and expression in human venous and arterial bypass graft vessels (2005), J. Physiol. Pharmacol., 56, 313-323.
[Miszalski 2005] Miszalski, Z.; Libik, M.; Surowka, E.; Niewiadomska, E. Cu/Zn superoxide dismutase and catalase activities in Pinus mugo needles growing at elevated stands in the mountains, and their photochemical efficiency of PSII (2005), J. Plant Physiol., 162, 895-902.
[Blackman 2005] Blackman, L.M.; Mitchell, H.J.; Hardham, A.R. Characterisation of manganese superoxide dismutase from Phytophthora nicotianae (2005), Mycol. Res., 109, 1171-1183.
[Deitrich 2007] Deitrich, C.L.; Raab, A.; Pioselli, B.; Thomas-Oates, J.E.; Feldmann, J. Chemical preparation of an isotopically enriched superoxide dismutase and its characterization as a standard for species-specific isotope dilution analysis (2007), Anal. Chem., 79, 8381-8390.
[Yamamoto 2007] Yamamoto, K.; Kimura, M.; Aso, Y.; Banno, Y.; Koga, K. Characterization of superoxide dismutase from the fall webworm, Hyphantria cunea: comparison of its properties to superoxide dismutase from the silkworm Bombyx mori (2007), Appl. Entomol. Zool., 42, 465-472.
[Krumova 2008] Krumova, E.; Dolashki, A.; Pashova, S.; Dolashka-Angelova, P.; Stevanovic, S.; Hristova, R.; Stefanova, L.; Voelter, W.; Angelova, M. Unusual location and characterization of Cu/Zn-containing superoxide dismutase from filamentous fungus Humicola lutea (2008), Arch. Microbiol., 189, 121-130.
[Secondo 2008] Secondo, A.; De Mizio, M.; Zirpoli, L.; Santillo, M.; Mondola, P. The Cu-Zn superoxide dismutase (SOD1) inhibits ERK phosphorylation by muscarinic receptor modulation in rat pituitary GH3 cells (2008), Biochem. Biophys. Res. Commun., 376, 143-147.
[Verreth 2007] Verreth, W.; De Keyzer, D.; Davey, P.C.; Geeraert, B.; Mertens, A.; Herregods, M.C.; Smith, G.; Desjardins, F.; Balligand, J.L.; Holvoet, P. Rosuvastatin restores superoxide dismutase expression and inhibits accumulation of oxidized LDL in the aortic arch of obese dyslipidemic mice (2007), Br. J. Pharmacol., 151, 347-355.
[Trubiani 2007] Trubiani, G.; Al Chawaf, A.; Belsham, D.D.; Barsyte-Lovejoy, D.; Lovejoy, D.A. Teneurin carboxy (C)-terminal associated peptide-1 inhibits alkalosis-associated necrotic neuronal death by stimulating superoxide dismutase and catalase activity in immortalized mouse hypothalamic cells (2007), Brain Res., 1176, 27-36.
[Rezg 2008] Rezg, R.; Mornagui, B.; El-Fazaa, S.; Gharbi, N. Biochemical evaluation of hepatic damage in subchronic exposure to malathion in rats: effect on superoxide dismutase and catalase activities using native PAGE (2008), C. R. Biol., 331, 655-662.
[Hodyc 2007] Hodyc, D.; Snorek, M.; Brtnicky, T.; Herget, J. Superoxide dismutase mimetic tempol inhibits hypoxic pulmonary vasoconstriction in rats independently of nitric oxide production (2007), Exp. Physiol., 92, 945-951.
[Prabhu 2007] Prabhu, H.R.; Nandini, M. Inhibition of selenium dependent glutathione peroxidase and superoxide dismutase in rats by diethyldithiocarbamate: effect of pre-administration of alpha-tocopherol (2007), Indian J. Exp. Biol., 45, 465-468.
[Smyth 2007] Smyth, R.; Munday, M.R.; York, M.J.; Clarke, C.J.; Dare, T.; Turton, J.A. Comprehensive characterization of serum clinical chemistry parameters and the identification of urinary superoxide dismutase in a carbon tetrachloride-induced model of hepatic fibrosis in the female Hanover Wistar rat (2007), Int. J. Exp. Pathol., 88, 361-376.
[Lai 2008] Lai, L.S.; Chang, P.C.; Chang, C.T. Isolation and characterization of superoxide dismutase from wheat seedlings (2008), J. Agric. Food Chem., 56, 8121-8129.
[Gao 2008] Gao, F.; Koenitzer, J.R.; Tobolewski, J.M.; Jiang, D.; Liang, J.; Noble, P.W.; Oury, T.D. Extracellular superoxide dismutase inhibits inflammation by preventing oxidative fragmentation of hyaluronan (2008), J. Biol. Chem., 283, 6058-6066.
[Kawakami 2007] Kawakami, E.; Hirano, T.; Hori, T.; Tsutsui, T. Testicular superoxide dismutase activity, heat shock protein 70 concentration and blood plasma inhibin-alpha concentration of dogs with a Sertoli cell tumor in a unilateral cryptorchid testis (2007), J. Vet. Med. Sci., 69, 1259-1262.
[Thirach 2007] Thirach, S.; Cooper, C.R.; Vanittanakom, P.; Vanittanakom, N. The copper, zinc superoxide dismutase gene of Penicillium marneffei: cloning, characterization, and differential expression during phase transition and macrophage infection (2007), Med. Mycol., 45, 409-417.
[Lima 2007] Lima, O.C.; Larcher, G.; Vandeputte, P.; Lebouil, A.; Chabasse, D.; Simoneau, P.; Bouchara, J.P. Molecular cloning and biochemical characterization of a Cu,Zn-superoxide dismutase from Scedosporium apiospermum (2007), Microbes Infect., 9, 558-565.
[Marchand 2009] Marchand, J.; Leignel, V.; Moreau, B.; Chenais, B. Characterization and sequence analysis of manganese superoxide dismutases from Brachyura (Crustacea: Decapoda): hydrothermal Bythograeidae versus littoral crabs (2009), Comp. Biochem. Physiol. B, 153, 191-199.
[Lin 2009b] Lin, Y.C.; Lee, F.F.; Wu, C.L.; Chen, J.C. Molecular cloning and characterization of a cytosolic manganese superoxide dismutase (cytMnSOD) and mitochondrial manganese superoxide dismutase (mtMnSOD) from the kuruma shrimp Marsupenaeus japonicus (2009), Fish Shellfish Immunol., 28, 143-150.
[Nedeva 2009] Nedeva, T.; Dolashka-Angelova, P.; Moshtanska, V.; Voelter, W.; Petrova, V.; Kujumdzieva, A. Purification and partial characterization of Cu/Zn superoxide dismutase from Kluyveromyces marxianus yeast (2009), J. Chromatogr. B, 877, 3529-3536.
[Song 2009] Song, N.N.; Zheng, Y.; E, S.J.; Li, D.C. Cloning, expression, and characterization of thermostable manganese superoxide dismutase from Thermoascus aurantiacus var. levisporus (2009), J. Microbiol., 47, 123-130.
[Li 2010a] Li, H.Y.; Zhao, Y.; Cao, Y.; Wang, W.N.; Zhao, D.Q. Purification and characterization of a superoxide dismutase from Panax ginseng (2010), Biomed. Chromatogr., 24, 1203-1207.
[Inarrea 2011] Inarrea, P.; Casanova, A.; Alava, M.A.; Iturralde, M.; Cadenas, E. Melatonin and steroid hormones activate intermembrane Cu,Zn-superoxide dismutase by means of mitochondrial cytochrome P450 (2011), Free Radic. Biol. Med., 50, 1575-1581.
[McAtee 2010] McAtee, B.; Yager, J. Manganese superoxide dismutase: Effect of the ala16val polymorphism on protein, activity, and mRNA levels in human breast cancer cell lines and stably transfected mouse embryonic fibroblasts (2010), Mol. Cell. Biochem., 335, 107-118.
[Wu 2011] Wu, T.H.; Liao, M.H.; Kuo, W.Y.; Huang, C.H.; Hsieh, H.L.; Jinn, T.L. Characterization of copper/zinc and manganese superoxide dismutase in green bamboo (Bambusa oldhamii): Cloning, expression and regulation (2011), Plant Physiol. Biochem., 49, 195-200.
[Madanala 2011] Madanala, R.; Gupta, V.; Deeba, F.; Upadhyay, S.K.; Pandey, V.; Singh, P.K.; Tuli, R. A highly stable Cu/Zn superoxide dismutase from Withania somnifera plant: gene cloning, expression and characterization of the recombinant protein (2011), Biotechnol. Lett., 33, 2057-2063.
[Anju 2013] Anju, A.; Jeswin, J.; Thomas, P.C.; Paulton, M.P.; Vijayan, K.K. Molecular cloning, characterization and expression analysis of cytoplasmic Cu/Zn-superoxide dismutase (SOD) from pearl oyster Pinctada fucata (2013), Fish Shellfish Immunol., 34, 946-950.
[Mahanty 2012] Mahanty, S.; Kaul, T.; Pandey, P.; Reddy, R.A.; Mallikarjuna, G.; Reddy, C.S.; Sopory, S.K.; Reddy, M.K. Biochemical and molecular analyses of copper-zinc superoxide dismutase from a C4 plant Pennisetum glaucum reveals an adaptive role in response to oxidative stress (2012), Gene, 505, 309-317.
[Colinet 2011] Colinet, D.; Cazes, D.; Belghazi, M.; Gatti, J.L.; Poirie, M. Extracellular superoxide dismutase in insects: characterization, function, and interspecific variation in parasitoid wasp venom (2011), J. Biol. Chem., 286, 40110-40121.
[Niyomploy 2013] Niyomploy, P.; Boonsombat, R.; Karnchanatat, A.; Sangvanich, P. A superoxide dismutase purified from the roots from Stemona tuberosa (2013), Prep. Biochem. Biotechnol., 12, 663-679.
[Wang 2013] Wang, F.; Wu, Q.; Zhang, Z.; Chen, S.; Zhou, R. Cloning, expression, and characterization of iron superoxide dismutase in Sonneratia alba, a highly salt tolerant mangrove tree (2013), Protein J., 32, 259-265.
[Guzman-Deara 2013] Guzman-Deara, J.; Reyes-De la Cruz, H.; Beltran-Pena, E.M.; Castro-Mercado, E.; Garcia-Pineda, E. Identification and characterization of superoxide dismutase in Phytophthora cinnamomi (2013), Protoplasma, 250, 779-785.
[Orzolek 2013] Orzolek, A.; Wysocki, P.; Strzezek, J.; Kordan, W. Superoxide dismutase (SOD) in boar spermatozoa: purification, biochemical properties and changes in activity during semen storage (16?C) in different extenders (2013), Reprod. Biol., 13, 34-40.
[Montero-Moran 2015] Montero-Moran, G.M.; Sampedro, J.G.; Saab-Rincon, G.; Cervantes-Gonzalez, M.A.; Huerta-Ocampo, J.A.; De Leon-Rodriguez, A.; Barba de la Rosa, A.P. Biochemical and molecular characterization of a novel Cu/Zn superoxide dismutase from Amaranthus hypochondriacus L. an intrinsically disordered protein (2015), Appl. Biochem. Biotechnol., 176, 2328-2345 .
[Wang 2016a] Wang, W.; Xia, M.X.; Chen, J.; Yuan, R.; Deng, F.N.; Shen, F.F. Gene expression characteristics and regulation mechanisms of superoxide dismutase and its physiological roles in plants under stress (2016), Biochemistry (Moscow), 81, 465-480 .
[Lukas 2014] Lukas, T.J.; Schiltz, G.E.; Arrat, H.; Scheidt, K.; Siddique, T. Discovery of 1,3,4-oxidiazole scaffold compounds as inhibitors of superoxide dismutase expression (2014), Bioorg. Med. Chem. Lett., 24, 1532-1537 .
[Umasuthan 2014] Umasuthan, N.; Bathige, S.D.; Thulasitha, W.S.; Qiang, W.; Lim, B.S.; Lee, J. Characterization of rock bream (Oplegnathus fasciatus) cytosolic Cu/Zn superoxide dismutase in terms of molecular structure, genomic arrangement, stress-induced mRNA expression and antioxidant function (2014), Comp. Biochem. Physiol. B, 176, 18-33 .
[Call 2017] Call, J.A.; Donet, J.; Martin, K.S.; Sharma, A.K.; Chen, X.; Zhang, J.; Cai, J.; Galarreta, C.A.; Okutsu, M.; Du, Z.; Lira, V.A.; Zhang, M.; Mehrad, B.; Annex, B.H.; Klibanov, A.L.; Bowler, R.P.; Laubach, V.E.; Peirce, S.M.; Yan, Z. Muscle-derived extracellular superoxide dismutase inhibits endothelial activation and protects against multiple organ dysfunction syndrome in mice (2017), Free Radic. Biol. Med., 113, 212-223 .
[Longoni 2014] Longoni, S.S.; Marin, C.; Sanchez-Moreno, M. Excreted Leishmania peruviana and Leishmania amazonensis iron-superoxide dismutase purification specific antibody detection in Colombian patients with cutaneous leishmaniasis (2014), Free Radic. Biol. Med., 69, 26-34 .
[Abrashev 2016] Abrashev, R.; Feller, G.; Kostadinova, N.; Krumova, E.; Alexieva, Z.; Gerginova, M.; Spasova, B.; Miteva-Staleva, J.; Vassilev, S.; Angelova, M. Production, purification, and characterization of a novel cold-active superoxide dismutase from the Antarctic strain Aspergillus glaucus 363 (2016), Fungal Biol., 120, 679-689 .
[Zeinali 2015] Zeinali, F.; Homaei, A.; Kamrani, E. Sources of marine superoxide dismutases characteristics and applications (2015), Int. J. Biol. Macromol., 79, 627-637 .
[Yang 2015] Yang, E.; Yi, S.; Bai, F.; Niu, D.; Zhong, J.; Wu, Q.; Chen, S.; Zhou, R.; Wang, F. Cloning, characterization and expression pattern analysis of a cytosolic copper/zinc superoxide dismutase (SaCSD1) in a highly salt tolerant mangrove (Sonneratia alba) (2015), Int. J. Mol. Sci., 17, E4 .
[Zhang 2015] Zhang, Y.; Zhao, K.T.; Fox, S.G.; Kim, J.; Kirsch, D.R.; Ferrante, R.J.; Morimoto, R.I.; Silverman, R.B. Tertiary amine pyrazolones and their salts as inhibitors of mutant superoxide dismutase 1-dependent protein aggregation for the treatment of amyotrophic lateral sclerosis (2015), J. Med. Chem., 58, 5942-5949 .
[Shrestha 2016] Shrestha, P.; Yun, J.H.; Kim, W.T.; Kim, T.Y.; Lee, W. Cloning, purification, and characterization of recombinant human extracellular superoxide dismutase in SF9 insect cells (2016), Mol. Cells, 39, 242-249 .
[Zeng 2015] Zeng, X.; Cheng, N.; Zheng, X.; Diao, Y.; Fang, G.; Jin, S.; Zhou, F.; Hu, Z. Molecular cloning and characterization of two manganese superoxide dismutases from Miscanthus x giganteus (2015), Plant Cell Rep., 34, 2137-2149 .
[Niyomploy 2014] Niyomploy, P.; Boonsombat, R.; Karnchanatat, A.; Sangvanich, P. A superoxide dismutase purified from the roots from Stemona tuberosa (2014), Prep. Biochem. Biotechnol., 44, 663-679 .
[Gu 2014] Gu, W.; Chen, J.; Hou, L.; Huang, Y.; Xia, S.; Meng, Q.; Wang, W. The superoxide dismutase from red claw crayfish, Cherax quadricarinatus molecular cloning and characterization analysis (2014), Zool. Sci., 31, 725-734 .